Pathway: tetrahydrofolate interconversion
Organism: Chlamydia muridarum (strain MoPn / Nigg)

Class: One-carbon metabolism

Member: Bifunctional protein FolD, gene folD (TC_0350), UniProt Q9PKW1, EC 1.5.1.5, 3.5.4.9
  (6R)-5,10-methylene-5,6,7,8-tetrahydrofolate + NADP(+) = (6R)-5,10-methenyltetrahydrofolate + NADPH [RHEA:22812]
  (6R)-5,10-methenyltetrahydrofolate + H2O = (6R)-10-formyltetrahydrofolate + H(+) [RHEA:23700]
  Evidence for the pathway: by sequence model
Member: Serine hydroxymethyltransferase, gene glyA (TC_0716), UniProt Q9PJW0, EC 2.1.2.1
  (6R)-5,10-methylene-5,6,7,8-tetrahydrofolate + glycine + H2O = (6S)-5,6,7,8-tetrahydrofolate + L-serine [RHEA:15481]
  Cofactors: pyridoxal 5'-phosphate
  Location: Cytoplasm
  Evidence for the pathway: by sequence model
